Relations of Homo sapiens OR1L6 in Comparative Toxicogenomics Database, through Pathway Commons

OR1L6 is affected by aflatoxin B1 [PMID 27153756].